# TMX2
Organism: Homo sapiens
Identifier: Q9Y320
Protein name: Thioredoxin-related transmembrane protein 2

Regulation collected from pathway and interaction resources:
Binding partners, no direction known: TTMP [HINT, HuRI, IntAct; PMID 33961781, 32296183]

Intercellular roles and location: intracellular, transmembrane